Organism: Nitratidesulfovibrio vulgaris (strain DSM 19637 / Miyazaki F) (Desulfovibrio vulgaris)

Sub-pathway: adenosylcobalamin from cob(II)yrinate a,c-diamide
Step 7 of 7: Adenosylcobinamide-GDP ribazoletransferase, gene cobS (DvMF_1392), UniProt B8DRQ3, EC 2.7.8.26
  alpha-ribazole + adenosylcob(III)inamide-GDP = adenosylcob(III)alamin + GMP + H(+) [RHEA:16049]
  alpha-ribazole 5'-phosphate + adenosylcob(III)inamide-GDP = adenosylcob(III)alamin 5'-phosphate + GMP + H(+) [RHEA:23560]
  Cofactors: Mg(2+)
  Location: Cell inner membrane; Multi-pass membrane protein
  Function: Joins adenosylcobinamide-GDP and alpha-ribazole to generate adenosylcobalamin (Ado-cobalamin). Also synthesizes adenosylcobalamin 5'-phosphate from adenosylcobinamide-GDP and alpha-ribazole 5'-phosphate.
  Evidence for the pathway: by sequence model

Pathway: adenosylcobalamin biosynthesis (cofactor biosynthesis) in Nitratidesulfovibrio vulgaris (strain DSM 19637 / Miyazaki F) (Desulfovibrio vulgaris).
